GREM2 (Homo sapiens): relations recorded in Comparative Toxicogenomics Database
Pathway Commons computed the links between genes from records about chemicals. Many just mean that two genes share a chemical or a treatment in the cited papers.

GREM2 has its expression controlled by INS [PMID 28628672].
GREM2 is affected by 2,2',5,5'-tetrachlorobiphenyl [PMID 36804509]; 2,3,7,8-tetrachlorodibenzodioxine [PMID 21998131, 36370075]; 2-palmitoylglycerol [PMID 37199045]; 3-isobutyl-1-methyl-7H-xanthine [PMID 28628672]; 8-Br-cAMP [PMID 20147733, 22079614]; CGP 52608 [PMID 28238834]; Dasatinib [PMID 20579391]; N(alpha)-methyl-L-tryptophan [PMID 31054353]; aflatoxin B1 [PMID 27153756]; all-trans-retinoic acid [PMID 23724009]; benzo[a]pyrene [PMID 22316170, 27901495]; bisphenol A [PMID 31601247]; cadmium atom [PMID 31738976]; carbamazepine [PMID 25979313]; copper(II) sulfate [PMID 19549813]; dexamethasone [PMID 25047013, 28628672]; doxorubicin [PMID 29803840]; entinostat [PMID 27188386]; fulvestrant [PMID 31601247]; indometacin [PMID 28628672]; niclosamide [PMID 36318118]; perfluorooctanoic acid [PMID 37738295]; permethrin [PMID 37047231]; silicon dioxide [PMID 25895662]; thimerosal [PMID 27188386].
GREM2 is affected by valproic acid [PMID 25979313, 29154799]; vorinostat [PMID 27188386].
GREM2 is in a complex with RORA.